MNXR172969: alpha-L-rhamnosidase

Reaction: p-nitrophenyl-alpha-L-rhamnopyranoside (MNXM149153) + H2O (WATER) = H(+) (MNXM1) + 4-nitrophenol (MNXM526) + L-rhamnose (MNXM733619)
Mass and charge balanced.
Compounds:
- p-nitrophenyl-alpha-L-rhamnopyranoside (MNXM149153; metacycM:CPD-17496), C12H15NO7, charge 0, SMILES C[C@@H]1O[C@@H](OC2=CC=C([N+](=O)[O-])C=C2)[C@H](O)[C@H](O)[C@H]1O
- H2O (WATER; mnx:WATER), H2O, charge 0, SMILES [H]O[H]
- H(+) (MNXM1; mnx:PROTON), H, charge 1, SMILES [H+]
- 4-nitrophenol (MNXM526; chebi:57917), C6H4NO3, charge -1, SMILES O=[N+]([O-])C1=CC=C([O-])C=C1
- L-rhamnose (MNXM733619; chebi:16055), C6H12O5, charge 0, SMILES C[C@H](O)[C@H](O)[C@@H](O)[C@@H](O)C=O
EC numbers: 3.2.1.40 (alpha-L-rhamnosidase)

The same reaction in each source database:
- SABIO-RK 15202: H2O + p-Nitrophenyl-alpha-L-rhamnopyranoside = L-Rhamnose + p-Nitrophenol
